Pathway figure: Proposed model of glycogen phosphorylase regulation by epidermal growth factor receptor in human Kit 225 T cells
Paper: Epidermal growth factor receptor controls glycogen phosphorylase in T cells through small GTPases of the RAS family. Francisco Llavero, et al. J Biol Chem. 2019 Mar 22;294(12):4345-4358. PMC6433075, F10
Text mining of the figure suggests these Homo sapiens genes: RAF1, GRB2, EGFR

Caption: Proposed model of glycogen phosphorylase regulation by epidermal growth factor receptor in human Kit 225 T cells. EGFR activation leads to the activation of the canonical RAS MAPK pathway through the GRB2–SOS complex. The results presented here document an additional signaling pathway also stimulated by EGF, which is RAS-dependent and MAPK-independent. This new signaling cascade outlines a novel regulation of the ADCY6/PKA/PK/PYG canonical pathway by a receptor with intrinsic tyrosine kinase activity (EGFR), which involves the RAS–EPAC2–RAP1–RAF1 pathway.
